Pathway figure: Activity-Dependent BDNF Release is Required for the Rapid Antidepressant Actions of Scopolamine
Paper: Activity-Dependent BDNF Release is Required for the Rapid Antidepressant Actions of Scopolamine. Sriparna Ghosal, et al. Biol Psychiatry. ;83(1):29-37. PMC5705490, F6

Caption: Scopolamine or VU0255035 blockade of ACh-M1 receptors located on GABAergic interneurons results in disinhibition and a burst of glutamate that activates AMPA receptors. This leads to stimulation of voltage dependent calcium channels (VDCC) and influx of Ca2+ that activates BDNF release, which then stimulates TrkB signaling, including activation of the ERK1/2-mTORC1 pathway. This pathway controls the translation and synthesis of synaptic proteins (such as GluA1 and PSD95), which are required for the formation of new synapses, which is associated with the rapid antidepressant actions of scopolamine. Numbers indicate points in these pathways that were targeted by mutant and pharmacological approaches, including analysis of (1) BDNF Met knock in mice in which BDNF release is blocked or infusion of BDNF neutralizing antibody, (2) VDCC inhibitor, verapamil, (3) selective TrkB inhibitor, Ana-12, (4) AMPA receptor antagonist, CNQX, (5) blockade of neuronal firing, TTX, and (6) a neuronal silencing agent, the GABAA receptor agonist muscimol.
